2 fonsecin B + NADPH + O2 + H(+) = aurasperone B + NADP(+) + 2 H2O
Rhea reaction RHEA:62788

Left side:
- 2 x fonsecin B: CHEBI:133825; formula C16H16O6, charge 0; SMILES COc1cc(OC)c2c(O)c3c(cc2c1)OC(C)(O)CC3=O
- NADPH [NADPH(4−)]: CHEBI:57783; formula C21H26N7O17P3, charge -4; SMILES NC(=O)C1=CN([C@@H]2O[C@H](COP(=O)([O-])OP(=O)([O-])OC[C@H]3O[C@@H](n4cnc5c(N)ncnc54)[C@H](OP(=O)([O-])[O-])[C@@H]3O)[C@@H](O)[C@H]2O)C=CC1
- O2 [dioxygen]: CHEBI:15379; formula O2, charge 0; SMILES O=O
- H(+) [hydron]: CHEBI:15378; formula H, charge 1; SMILES [H+]
Right side:
- aurasperone B: CHEBI:133756; formula C32H30O12, charge 0; SMILES COc1cc(OC)c2c(O)c3c(c(-c4c(OC)cc5cc6c(c(O)c5c4OC)C(=O)CC(C)(O)O6)c2c1)OC(C)(O)CC3=O
- NADP(+) [NADP(3−)]: CHEBI:58349; formula C21H25N7O17P3, charge -3; SMILES NC(=O)c1ccc[n+]([C@@H]2O[C@H](COP(=O)([O-])OP(=O)([O-])OC[C@H]3O[C@@H](n4cnc5c(N)ncnc54)[C@H](OP(=O)([O-])[O-])[C@@H]3O)[C@@H](O)[C@H]2O)c1
- 2 x H2O [water]: CHEBI:15377; formula H2O, charge 0; SMILES O
Reaction SMILES (left to right): COC1=CC2=C(C(OC)=C1)/C(O)=C1/C(=O)CC(C)(O)O/C1=C/2.COC1=CC2=C(C(OC)=C1)/C(O)=C1/C(=O)CC(C)(O)O/C1=C/2.NC(=O)C1=CN([C@@H]2O[C@H](COP(=O)([O-])OP(=O)([O-])OC[C@H]3O[C@@H](N4C=NC5=C4N=CN=C5N)[C@H](OP(=O)([O-])[O-])[C@@H]3O)[C@@H](O)[C@H]2O)C=CC1.O=O.[H+]>>COC1=CC2=C(C(OC)=C1)C(O)=C1C(=O)CC(C)(O)OC1=C2C1=C(OC)C=C2C=C3OC(C)(O)CC(=O)C3=C(O)C2=C1OC.NC(=O)C1=CC=C[N+]([C@@H]2O[C@H](COP(=O)([O-])OP(=O)([O-])OC[C@H]3O[C@@H](N4C=NC5=C4N=CN=C5N)[C@H](OP(=O)([O-])[O-])[C@@H]3O)[C@@H](O)[C@H]2O)=C1.[H]O[H].[H]O[H]
Status: approved, chemically balanced.

Enzymes curated in Swiss-Prot (2 proteins, 2 organisms):
- Aspergillus niger (strain ATCC 1015 / CBS 113.46 / FGSC A1144 / LSHB Ac4 / NCTC 3858a / NRRL 328 / USDA 3528.7): aunB, Cytochrome P450 monooxygenase aunB (G3XSI3; physiological direction left-to-right; experimental; PMID:31067027)
- Aspergillus niger (strain ATCC MYA-4892 / CBS 513.88 / FGSC A1513): aunB, Cytochrome P450 monooxygenase aunB (A2QBE8; physiological direction left-to-right; experimental; PMID:31067027)

Literature: PMID:31067027
